A compound

Pathways:
- ABC transporters (map02010)

The compound described above: alpha-1,5-L-Arabinotriose
KEGG compound C20571
